Novobiocin biosynthesis in Rickettsia helvetica
Subsystem of Lesiczka2024 - Genome-scale metabolic model of Rickettsia helvetica (BioModels MODEL2404170002), a genome-scale metabolic model of Rickettsia helvetica. It holds 2 reactions and 2 genes.
The model assigns no subsystems; reactions are grouped by the KEGG pathway of their KEGG reaction, so a group may be only a fragment of its pathway.

1. Tyrosine transaminase (TYRTA), EC 2.6.1.1, 2.6.1.5, 2.6.1.57, 2.6.1.9
   2-Oxoglutarate + L-Tyrosine <-> 3-(4-Hydroxyphenyl)pyruvate + L-Glutamate  (cytosol)
   Genes: Ir9_Rh_00682 or Ir9_Rh_01219

2. Tyrosine transaminase  irreversible (TYRTAi), EC 2.6.1.1, 2.6.1.5, 2.6.1.57, 2.6.1.9
   3-(4-Hydroxyphenyl)pyruvate + L-Glutamate -> 2-Oxoglutarate + L-Tyrosine  (cytosol)
   Genes: Ir9_Rh_00682

Genes: Ir9_Rh_00682, Ir9_Rh_01219